Biosynthesis of Enfumafungin in Hormonema carpetanum

Organism: Hormonema carpetanum (NCBI taxon 284138)
Biosynthetic class: terpene, Triterpene (prenyltransferases MF611888; synthases or cyclases MF611888)
Locus: PP801332, positions 1-42065. Evidence linking the locus to the compound: Knock-out studies [doi:10.1111/1462-2920.14333]
Annotation: completeness unknown, quality questionable.

Compounds
Enfumafungin: C38H60O12, 708.9000 Da; SMILES C[C@H](C(C)C)[C@]1(CC[C@@]2([C@H]3CC[C@H]4[C@]5(COC([C@]4(C3=CC[C@]2([C@@H]1C(=O)O)C)C[C@H]([C@@H]5O[C@H]6[C@@H]([C@H]([C@@H]([C@H](O6)CO)O)O)O)OC(=O)C)O)C)C)C; bioactivity: antifungal; structure evidence: NMR [doi:10.1111/1462-2920.14333]; database ids pubchem:25229651

Annotated genes
efuA (XAW38799.1): terpene cyclase-glucosyltransferase

References: doi:10.1111/1462-2920.14333